Kinetic measurements of one enzymatic reaction
Saccharomyces cerevisiae: diphosphomevalonate decarboxylase (EC 4.1.1.33).
  - forward direction; recombinant; pH 7.4, 30 °C; Kd(Trinitrophenyl-ATP) 4.9e-07 ± 4e-08 M, Hill coefficient(Trinitrophenyl-ATP) 1.07 ± 0.12

Reaction: Trinitrophenyl-ATP + Diphosphomevalonate decarboxylase <-> Trinitrophenyl-ATP-Diphosphomevalonate decarboxylase complex (SABIO-RK)